Hsd17b12: innate immunity interactions
Curated in InnateDB. Organism: Mus musculus.

- Eed physically associates with Hsd17b12 (physical association). coimmunoprecipitation, stem cell, embryo, PMID 24457600